Organism: Homo sapiens
Source: HumanCyc 17.1

Steps (part 1 of 2):
1. D-myo-inositol (1,4,5)-trisphosphate + ATP => ADP + H+ + D-myo-inositol (1,3,4,5)-tetrakisphosphate (EC 2.7.1.127)
   enzyme: 1-D-myo-inositol-1,4,5-trisphosphate 3-kinase, encoded by ITPKB; activated by Ca2+; evidence: experimental, PMID 11846419, 9374536. Note: There are three isoforms of 1-D-myo-inositol-1,4,5-trisphosphate 3-kinase in mammals. The three isoforms differ in their N-terminal sequence, sensitivity to Ca2+/calmodulin and molecular mass [PMID 11846419]. All three isozymes help to regulate inositol phosphate metabolism by phosphorylation of the second messenger D-myo-inositol (1,4,5)-trisphosphate to form D-myo-inositol (1,3,4,5)-tetrakisphosphate. This activity is responsible for regulating the levels of a large number of inositol polyphosphates that are important in cellular signaling. A partial cDNA encoding inositol-trisphosphate 3-kinase B has been cloned and sequenced, and the protein was expressed in bacteria. Despite being truncated, the recombinant enzyme showed 3-kinase activity that was stimulated in the presence of Ca2+/calmodulin [PMID 1654894]. A much larger full cDNA, encoding a 102 kDa enzyme, was isolated subsequently [PMID 11846419]. Activity measured in COS-7 cells transfected with the enzyme was stimulated 8-fold by the addition of Ca(2+)/calmodulin [PMID 11846419]. This isoform is ubiquitous, and mRNA transcripts have been detected in all human tissues assayed, including heart, brain, placenta, lung, liver, skeletal muscle, kidney, pancreas, spleen, thymus, prostate, testis, ovary, small intestine, colon, and leukocytes [PMID 11846419]. The protein from rat has been overexpressed and purified from a v-src transformed mammalian cell line [PMID 9374536]. It was shown to be subject to both calcium/calmodulin and protein phosphorylation regulation, mediated by the cyclic AMP-dependent protein kinase, calcium/calmodulin- dependent protein kinase II, and protein kinase C [PMID 9374536]. The HS07103 gene has been localized to chromosome region 1q41-q43 [PMID 1330886].
   enzyme: 1-D-myo-inositol-trisphosphate 3-kinase, encoded by ITPKA; activated by Ca2+; evidence: experimental, PMID 9374536. Note: There are three isoforms of 1-D-myo-inositol-1,4,5-trisphosphate 3-kinase in mammals. The three isoforms differ in their N-terminal sequence, sensitivity to Ca2+/calmodulin and molecular mass [PMID 11846419]. All three isozymes help to regulate inositol phosphate metabolism by phosphorylation of the second messenger D-myo-inositol (1,4,5)-trisphosphate to form D-myo-inositol (1,3,4,5)-tetrakisphosphate. This activity is responsible for regulating the levels of a large number of inositol polyphosphates that are important in cellular signaling. A cDNA encoding inositol-trisphosphate 3-kinase A was isolated from human brain [PMID 2175886] and expressed in E. coli in a truncated form [PMID 1847047]. Biochemical characterization revealed three active fractions with apparent molecular weight of 580-64 kDa, 45-50 kDa and 3-39 kDa [PMID 1847047]. The author speculate that the higher molecular weight form may have been an isozyme (the two isozymes inositol-trisphosphate 3-kinase B and inositol-trisphosphate 3-kinase C are both larger), while the smaller form probably represented a degradation product. The enzyme is subject to both calcium/calmodulin and protein phosphorylation regulation [PMID 2176078, 1847047]. Studies with the rat enzyme found that it is a substrate for the cyclic AMP-dependent protein kinase, calcium/calmodulin- dependent protein kinase II, and protein kinase C in vitro [PMID 9374536]. The HS06405 gene has been localized to chromosome region 15q14-q21 [PMID 1330886].
   enzyme: inositol 1,4,5-trisphosphate 3-kinase, encoded by ITPKC; activated by Ca2+; evidence: experimental, PMID 11085927. Note: There are three isoforms of 1-D-myo-inositol-1,4,5-trisphosphate 3-kinase in mammals. The three isoforms differ in their N-terminal sequence, sensitivity to Ca2+/calmodulin and molecular mass [PMID 11846419]. All three isozymes help to regulate inositol phosphate metabolism by phosphorylation of the second messenger D-myo-inositol (1,4,5)-trisphosphate to form D-myo-inositol (1,3,4,5)-tetrakisphosphate. This activity is responsible for regulating the levels of a large number of inositol polyphosphates that are important in cellular signaling. A cDNA encoding a third isoform of the enzyme, inositol-trisphosphate 3-kinase C, has been cloned and characterized [PMID 1108592]. The gene was expressed in both E. coli and COS7 cells. Unlike the other two isoforms, this isoform lacks consensus sites for phosphorylation by calmodulin kinase II. It was also considerably less stimulated by Ca+2/calmodulin [PMID 11085927].
   enzyme: inositol 1,4,5-trisphosphate 3-kinase, encoded by IPMK; located in nuclear lumen; evidence: experimental, PMID 12223481. Note: A study of the metabolism of D-myo-inositol (1,3,4)-trisphosphate in the rat liver discovered several enzymes, including a kinase that phosphorylated D-myo-inositol (1,3,4,6)-tetrakisphosphate to D-myo-inositol 1,3,4,5,6-pentakisphosphate [PMID 2584198]. Using a consensus sequence in inositol phosphate kinases, a broad-specificity inositol kinase has been identified in rat and named inositol polyphosphate multikinase [PMID 11226235]. That enzyme, which is a homolog of the yeast inositol polyphosphate multikinase, was shown to catalyze the phosphorylation of D-myo-inositol (4,5)-bisphosphate, D-myo-inositol (1,4,5)-trisphosphate, and D-myo-inositol (1,3,4,5)-tetrakisphosphate. The enzyme could also form an inositol pyrophosphate [PMID 11226235]. An EST encoding the human homolog of the rat enzyme has been identified [PMID 12223481]. Northern blot analysis revealed two transcripts of ~6 and 4 kb which were expressed ubiquitously in all tissues tested; with highest expression in the liver, followed by skeletal muscle, placenta, and peripheral blood leukocytes. The human cDNA was expressed in E. coli and purified. The human enzyme was found to have a much narrower substrate range, and while it could still phosphorylate D-myo-inositol (1,4,5)-trisphosphate and D-myo-inositol (1,3,4,5)-tetrakisphosphate, its main substrate was shown to be D-myo-inositol (1,3,4,6)-tetrakisphosphate. The catalytic efficiency with this substrate was 43-fold greater than that with D-myo-inositol (1,3,4,5)-tetrakisphosphate. Even though the later is a substrate, the efficiency is so poor that the human gene was not able to rescue a yeast null mutant in G-11615. Thus, the enzyme is considered to be a 5'-kinase, whose in vivo substrate is D-myo-inositol (1,3,4,6)-tetrakisphosphate [PMID 12223481].
   follows step 2
2. H2O + D-myo-inositol (1,3,4,5)-tetrakisphosphate => D-myo-inositol (1,4,5)-trisphosphate + phosphate (EC 3.1.3.62)
   enzyme: inositol-1,3,4,5-tetrakisphosphate 3-phosphatase, encoded by MINPP1; located in endoplasmic reticulum; evidence: experimental, PMID 9923613. Note: Multiple inositol polyphosphate phosphatase 1 removes phosphate groups from a variety of inositol polyphosphates that contain a minimum of four phosphates. It is the only enzyme known to hydrolyze the abundant metabolites phytate and inositol-pentakisphosphate. The enzyme from rat was shown to catabolize inositol hexakisphosphate without specificity towards a particular phosphate group. D-myo-inositol 1,3,4,5,6-pentakisphosphate was hydrolized to D-myo-inositol (1,4,5,6)-tetrakisphosphate, which was further dephosphorylated to D-myo-inositol (1,4,5)-trisphosphate [PMID 9359836]. The enzyme belongs to the histidine acid phosphatase family [PMID 9923613]. The human HS03025 gene was amplified from a cDNA library and characterized [PMID 10087200]. Recombinant, His-tagged enzyme was expressed in E. coli without its ER-targeting domain and purified [PMID 9923613]. The gene is highly expressed in growth plate chondrocytes transiting from proliferation to hypertrophy, indicating a potential role for the inositol polyphosphates in chondrocyte differentiation [PMID 9923613, 8660956, 9472008]. The HS03025 gene is located in chromosomal region 10q23.3, less than 1 Mb from the HS10404 gene, which encodes an enzyme with some functional overlap [PMID 10087200, 11297621]. More recently, the enzyme was shown to also catalyze the dephosphorylation of 2,3-diphospho-D-glycerate to 2-phospho-D-glycerate [PMID 18413611]. 2,3-diphospho-D-glycerate is an important regulator of oxygen release from erythrocytes (see Rapoport-Luebering glycolytic shunt).
   enzyme: inositol-1,3,4,5-tetrakisphosphate 3-phosphatase, encoded by PTEN; evidence: experimental, PMID 9593664. Note: PTEN acts as a tumor suppressor gene through the action of its phosphatase protein product. This phosphatase is involved in the regulation of the cell cycle, preventing cells from growing and dividing too rapidly. Mutations in the gene are found in a high percentage of human tumors, and particularly in glioblastoma, melanoma, and prostate and endometrial carcinomas [PMID 12543774, 12379854, 12209607, 12203792, 12203362, 12119278, 12085208]. The enzyme catalyzes both a a dual-specificity protein phosphatase function (it dephosphorylates protein substrates phosphorylated on serine, threonine, and tyrosine residues) [PMID 9256433, 9187108] and a phosphatidylinositol-3,4,5-trisphosphate 3-phosphatase activity [PMID 9593664]. Most of the tumor-suppressive properties of Pten are dependent on its lipid phosphatase activity, which inhibits the phosphatidylinositol-3'-kinase (PI3K)/Akt signaling pathway through dephosphorylation of 1-phosphatidyl-1D-myo-inositol 3,4,5-trisphosphate [PMID 12133897]. Phosphorylation of the C-terminus by the protein kinase CK2 results in stabilization of Pten and prevents it from proteasome-mediated degradation [PMID 11035045]. The human PTEN gene maps to the chromosomal band 10q23.3
   enzyme: Multiple inositol polyphosphate phosphatase 1, encoded by MINPP1; located in endoplasmic reticulum. Note: Multiple inositol polyphosphate phosphatase 1 removes phosphate groups from a variety of inositol polyphosphates that contain a minimum of four phosphates. It is the only enzyme known to hydrolyze the abundant metabolites phytate and inositol-pentakisphosphate. The enzyme from rat was shown to catabolize inositol hexakisphosphate without specificity towards a particular phosphate group. D-myo-inositol 1,3,4,5,6-pentakisphosphate was hydrolized to D-myo-inositol (1,4,5,6)-tetrakisphosphate, which was further dephosphorylated to D-myo-inositol (1,4,5)-trisphosphate [PMID 9359836]. The enzyme belongs to the histidine acid phosphatase family [PMID 9923613]. The human HS03025 gene was amplified from a cDNA library and characterized [PMID 10087200]. Recombinant, His-tagged enzyme was expressed in E. coli without its ER-targeting domain and purified [PMID 9923613]. The gene is highly expressed in growth plate chondrocytes transiting from proliferation to hypertrophy, indicating a potential role for the inositol polyphosphates in chondrocyte differentiation [PMID 9923613, 8660956, 9472008]. The HS03025 gene is located in chromosomal region 10q23.3, less than 1 Mb from the HS10404 gene, which encodes an enzyme with some functional overlap [PMID 10087200, 11297621]. More recently, the enzyme was shown to also catalyze the dephosphorylation of 2,3-diphospho-D-glycerate to 2-phospho-D-glycerate [PMID 18413611]. 2,3-diphospho-D-glycerate is an important regulator of oxygen release from erythrocytes (see Rapoport-Luebering glycolytic shunt).

Pathway name: D-myo-inositol (1,3,4)-trisphosphate biosynthesis (part 1 of 2)

Identifier: PWY-6364
Synonyms: D-myo-inositol (1,3,4)-trisphosphate biosynthesis
Pathway class: Cyclitol Biosynthesis
Evidence: computational, experimental
References: PMID 3010126

Summary:
D-myo-inositol (1,4,5)-trisphosphate is a secondary messenger molecule used in signal transduction and lipid signaling. It mediates the biological response of a large number of hormones and neurotransmitters in target cells by regulating calcium release from intracellular stores. D-myo-inositol (1,4,5)-trisphosphate is synthesized by hydrolysis of phosphatidylinositol 4,5-bisphosphate (PIP2), a phospholipid that is located in the plasma membrane, by the action of phospholipase C, as described in D-myo-inositol (1,4,5)-trisphosphate biosynthesis. Once formed, the levels of D-myo-inositol (1,4,5)-trisphosphate are tightly regulated by two mechanisms. In the first mechanism the compound is dephosphorylated to D-myo-inositol (1,4)-bisphosphate [PMID 6285891, 6095097], initiating a pathway that recycles the inositol moiety to the plasma membrane as phosphatidylinositols (see D-myo-inositol (1,4,5)-trisphosphate degradation). In the second mechanism, which is described here, D-myo-inositol (1,4,5)-trisphosphate is phosphorylated by inositol 1,4,5-trisphosphate 3-kinase to D-myo-inositol (1,3,4,5)-tetrakisphosphate. This compound has been suggested to have roles in controlling calcium homeostasis, transferring calcium between intracellular stores, and/or regulating calcium entry across the plasma membrane [PMID 1659392]. It may also play a role in regulating cross-talk between the calcium and other signaling pathways. A D-myo-inositol (1,3,4,5)-tetrakisphosphate-binding protein has been identified that can stimulate the GTPase activity of the ras and rap small GTP binding proteins [PMID 7637787, 9038348]. D-myo-inositol (1,3,4,5)-tetrakisphosphate is cleaved to D-myo-inositol (1,3,4)-trisphosphate [PMID 3010126], and synthesis of phytate proceeds from there, as described in 1D-myo-inositol hexakisphosphate biosynthesis II (mammalian). D-myo-inositol (1,3,4)-trisphosphate also acts as a link between the degree and duration of receptor-dependent phospholipase C activation (expressed as levels of D-myo-inositol (1,4,5)-trisphosphate and thus D-myo-inositol (1,3,4)-trisphosphate) and the generation of other second messenger compounds such as D-myo-inositol (1,4,5,6)-tetrakisphosphate and D-myo-inositol (3,4,5,6)-tetrakisphosphate (see D-myo-inositol (1,4,5,6)-tetrakisphosphate biosynthesis and D-myo-inositol (3,4,5,6)-tetrakisphosphate biosynthesis).
